Organism: Pseudomonas aeruginosa PAO1
Location: Cytoplasmic Membrane
General function: protein secretion

Protein: HxcX HxcX atypical pseudopilin (hxcX, PA0682)